AMER1: pathway-derived functional interactions
Reactome functional interaction network. Organism: Homo sapiens.

- AMER1 acts on [activation, catalysis, inhibition, same complex, shared input] GSK3B.
- AMER1 inhibits (-) [inhibition] NFE2L2.
- AMER1 is acted on by [activation, same complex, shared input] AXIN1.
- AMER1 is acted on by [activation] DVL1, DVL2, DVL3, FZD1, FZD2, LRP5, LRP6, WNT1, WNT3A, WNT8A, WNT8B.
- AMER1 is acted on by [catalysis] ADRM1, PSMA1, PSMA2, PSMA3, PSMA4, PSMA5, PSMA6, PSMA7, PSMB1, PSMB2, PSMB3, PSMB4, PSMB5, PSMB6, PSMB7, PSMC1, PSMC2, PSMC3, PSMC4, PSMC5, PSMC6, PSMD1, PSMD11, PSMD12, PSMD13, PSMD14, PSMD2, PSMD3, PSMD6, PSMD7, PSMD8, SEM1.
- AMER1 is functionally linked, without direction, to [same complex, same reaction, shared input] RBX1.
- AMER1 is functionally linked, without direction, to [same complex, shared input] APC, BTRC, CSNK1A1, CTNNB1, CUL1, RPS27A, SKP1, UBA52, UBB, UBC.
- AMER1 is functionally linked, without direction, to [same reaction] BRCA1, CDKN1A, CUL3, DPP3, KEAP1, PALB2, SQSTM1.
- AMER1 is inhibited by (-) [inhibition] FRAT1, FRAT2.